RO4988546
Type: synthetic organic

Targets:
1. mGlu2 receptor [Grm2] (allosteric modulator, negative; pKi 8.6; rat; PMID 21470207)
2. mGlu2 receptor [Grm2] (allosteric modulator, negative; pIC50 8.3; rat; PMID 21470207)